Cleft palate, cardiac defects, and mental retardation
KEGG disease H02394
Category: Congenital malformation

Cleft palate, cardiac defects, and mental retardation (CPCMR) is characterized by atrial or ventricular septal defects, cleft palate, and variable developmental delays and intellectual disability. It has been reported that deletions in MEIS2 can cause this disease. MEIS2 is a homeodomain-containing transcription factor of the TALE superfamily that has been proven important for development.

Genes
MEIS2 (Meis homeobox 2)

Classification
Human diseases in ICD-11 classification > 20 Developmental anomalies > Multiple developmental anomalies or syndromes > LD2F  Syndromes with multiple structural anomalies, without predominant body system involvement

Cross-references
ICD-11: LD2F.1Y
MeSH: C563414
OMIM: 600987

References
Louw JJ et al. MEIS2 involvement in cardiac development, cleft palate, and intellectual disability. Am J Med Genet A 167A:1142-6 (2015) doi:10.1002/ajmg.a.36989
Johansson S et al. Haploinsufficiency of MEIS2 is associated with orofacial clefting and learning disability. Am J Med Genet A 164A:1622-6 (2014) doi:10.1002/ajmg.a.36498
Douglas G et al. De novo missense variants in MEIS2 recapitulate the microdeletion phenotype of cardiac and palate abnormalities, developmental delay, intellectual disability and dysmorphic features. Am J Med Genet A 176:1845-1851 (2018) doi:10.1002/ajmg.a.40368
